Dimethylallyl diphosphate biosynthesis in Mycobacterium sp. (strain MCS)

Class: Isoprenoid biosynthesis

Sub-pathway: dimethylallyl diphosphate from (2E)-4-hydroxy-3-methylbutenyl diphosphate
Step 1 of 1: 4-hydroxy-3-methylbut-2-enyl diphosphate reductase, gene ispH (Mmcs_4105), UniProt Q1B4H4, EC 1.17.7.4
  isopentenyl diphosphate + 2 oxidized [2Fe-2S]-[ferredoxin] + H2O = (2E)-4-hydroxy-3-methylbut-2-enyl diphosphate + 2 reduced [2Fe-2S]-[ferredoxin] + 2 H(+) [RHEA:24488]
  dimethylallyl diphosphate + 2 oxidized [2Fe-2S]-[ferredoxin] + H2O = (2E)-4-hydroxy-3-methylbut-2-enyl diphosphate + 2 reduced [2Fe-2S]-[ferredoxin] + 2 H(+) [RHEA:24825]
  Cofactors: [4Fe-4S] cluster
  Function: Catalyzes the conversion of 1-hydroxy-2-methyl-2-(E)-butenyl 4-diphosphate (HMBPP) into a mixture of isopentenyl diphosphate (IPP) and dimethylallyl diphosphate (DMAPP). Acts in the terminal step of the DOXP/MEP pathway for isoprenoid precursor biosynthesis.
  Evidence for the pathway: by sequence model
